Signaling pathways regulating virulence of the rice blast fungus M
Signal Transduction Cascades Regulating Fungal  Development and Virulence. Klaus B. Lengeler, et al. Microbiol Mol Biol Rev. 2000 Dec;64(4):746-785. PMC99013, F16

Signaling pathways regulating virulence of the rice blast fungus M. grisea. Appressorium formation and virulence of the rice blast fungus M. grisea involve both conserved MAP kinase signaling cascades and the cAMP-PKA signaling pathway.
